AOC1 (Homo sapiens): relations recorded in KEGG
Pathway Commons derived these pairs by rule from the database's reactions. Any PMIDs belong to those reactions, and may not test the pair.

AOC1 catalyses a step that precedes the step catalysed by ADA; AGXT; ALDH1A1 [PMID 2071588, 8920635, 9653080, 9884322, 9924972, 10344773 and 4 more]; AMT; ASNS; ASPG; BCAT2; CTPS1 [PMID 2051998, 3111885, 8920635, 9119395, 9131641, 9653080 and 7 more]; GLDC; GMPS; GNPDA2 [PMID 8144586]; GPX6 [PMID 3619451, 3693360, 7040832, 8144586, 9639555, 10047787 and 3 more]; HMBS; NADSYN1; PIPOX; PNPO [PMID 2051998, 3111885, 6380540, 8920635, 9119395, 9131641 and 9 more]; PPOX; PRDX6 [PMID 2051998, 3111885, 8920635, 9119395, 9131641, 9164836 and 12 more]; SARDH; SHMT1; TAT; TPO [PMID 67547, 1722671, 8144586, 19764817]; XDH [PMID 8920635, 9653080, 10389141, 15035803, 17379813, 18621017].